Solute carrier family 13 member 2 (gene SLC13A2, UniProt Q13183, HMDBP03249, locus 17p13.2); also called Na(+)/dicarboxylate cotransporter 1, NaDC-1, Renal sodium/dicarboxylate cotransporter

Organism: Homo sapiens
Location: Membrane; Multi-pass membrane protein (Potential)
General function: Involved in transporter activity
Specific function: Cotransport of sodium ions and dicarboxylates such as succinate and citrate
Domains: Na_sulph_symp (PF00939)

Associated metabolites:
Sodium; Succinic acid (PMID 16188913, 16735460, 15561973, 16030212)

Gene Ontology:
Component: membrane; cell part
Function: transporter activity
Process: sodium ion transport; monovalent inorganic cation transport; transmembrane transport; cation transport; ion transport; transport; establishment of localization

References:
PMID 14702039, PMID 15489334, PMID 8967342, PMID 17470169